4 reactions in ModelSEED biochemistry, ordered through shared intermediates.

1. NAD + Threonate <=> NADH + H+ + (3S)-3,4-dihydroxy-2-oxobutanoate
  unnamed reaction, rxn46099; EC 1.1.1.411; dG'0 6.0 +/- 0.3 kcal/mol (eQuilibrator)
2. (3S)-3,4-dihydroxy-2-oxobutanoate <=> (2S)-2,4-dihydroxy-3-oxobutanoate
  unnamed reaction, rxn47649; dG'0 -0.0 +/- 0.0 kcal/mol (eQuilibrator)
3. ATP + (2S)-2,4-dihydroxy-3-oxobutanoate <=> ADP + H+ + (2S)-2-hydroxy-3-oxo-4-(phosphonatooxy)butanoate
  unnamed reaction, rxn46865; dG'0 -3.1 +/- 1.5 kcal/mol (dGPredictor)
4. H+ + (2S)-2-hydroxy-3-oxo-4-(phosphonatooxy)butanoate => CO2 + Glycerone-phosphate
  unnamed reaction, rxn43321; dG'0 -3.1 +/- 0.9 kcal/mol (Group contribution)

These steps belong to the MetaCyc pathway L-threonate degradation.
Classes: Carboxylate Degradation; Degradation/Utilization/Assimilation